RSR1 (SGD:S000003384)
GO-CAM causal activity model. Organism: Saccharomyces cerevisiae S288C.

Annotated activities:
- RSR1 has GTPase activity [direct assay: PMID 1910037]
- RSR1 acts in small GTPase-mediated signal transduction [mutant phenotype: PMID 1910037]
- RSR1 acts in regulation of establishment of cell polarity [mutant phenotype: PMID 31411940]
- RSR1 acts in axial cellular bud site selection [mutant phenotype: PMID 20587777]
- RSR1 acts in bipolar cellular bud site selection [mutant phenotype: PMID 2065354]
- RSR1 acts in positive regulation of Rho protein signal transduction (input CDC42) [mutant phenotype: PMID 14988726]
- RSR1 acts in cytogamy [mutant phenotype: PMID 9744878]
- RSR1 acts in maintenance of protein location in cell (occurs in site of polarized growth; input CDC24) [genetic interaction: PMID 14872283]
- RSR1 acts in establishment of protein localization (input CDC24; ends in incipient cellular bud site) [mutant phenotype: PMID 14988726]
- RSR1 acts in establishment of protein localization (part of mitotic G1 phase; input CDC24; ends in incipient cellular bud site) [mutant phenotype: PMID 12058023]
Other statements:
- RSR1 (located in cell division site) [direct assay: PMID 12058023]
- RSR1 (located in cell periphery) [high throughput direct assay: PMID 26928762]
- RSR1 (located in cellular bud neck) [direct assay: PMID 15282802]
- RSR1 (located in endoplasmic reticulum) [high throughput direct assay: PMID 26928762]
- RSR1 (located in incipient cellular bud site) [direct assay: PMID 12058023]
- RSR1 (located in plasma membrane) [direct assay: PMID 12058023]
- RSR1 (located in plasma membrane) [direct assay: PMID 8723349]
- RSR1 (located in site of polarized growth) [direct assay: PMID 12058023]
- RSR1 (located in vacuolar membrane) [direct assay: PMID 12058023]